UDP-D-galactose:(glucosyl)lipopolysaccharide-1,6-D-galactosyltransferase 	 (Lipopolysaccharide 1,6-galactosyltransferase, rfaB, UniProt P27127)

Organism: Escherichia coli K-12
EC: 2.4.1.-

Reactions catalysed
glucosyl-(heptosyl)3-Kdo2-lipid A-bisphosphate 	 + UDP-α-D-galactose => galactosyl-glucosyl-(heptosyl)3-Kdo2-lipid A-bisphosphate 	 + UDP + Hydrogen Ion

Function
Involved in biosynthetic process. Adds a galactose goup to a glucose group of LPS.